a 1-acyl-sn-glycero-3-phosphocholine (cpd40004) in ModelSEED biochemistry

formula C9H19NO7PR, charge 0; SMILES *C(=O)OC[C@@H](O)COP(=O)([O-])OCC[N+](C)(C)C

ChEBI 58168

Formed in:
- H2O + a 1,2-diacyl-sn-glycero-3-phosphocholine <=> Carboxylic acid + a 1-acyl-sn-glycero-3-phosphocholine (rxn49012)
- a 1,2-diacyl-sn-glycero-3-phosphocholine + di-trans,poly-cis-dolichol <=> Acyldolichol + a 1-acyl-sn-glycero-3-phosphocholine (rxn49273)
- Sterols + a 1,2-diacyl-sn-glycero-3-phosphocholine <=> Steryl-Esters + a 1-acyl-sn-glycero-3-phosphocholine (rxn49394)
- a 1,2-diacyl-sn-glycerol + a 1,2-diacyl-sn-glycero-3-phosphocholine <=> a 1-acyl-sn-glycero-3-phosphocholine + a triacyl-sn-glycerol (rxn50101)
- a 2-acylglycerol + a 1,2-diacyl-sn-glycero-3-phosphocholine <=> a 1,2-diacyl-sn-glycerol + a 1-acyl-sn-glycero-3-phosphocholine (rxn50103)
- 1-Acyl-sn-glycerols + a 1,2-diacyl-sn-glycero-3-phosphocholine <=> a 1,2-diacyl-sn-glycerol + a 1-acyl-sn-glycero-3-phosphocholine (rxn50105)
- a 1,2-diacyl-sn-glycero-3-phosphocholine + 1'-[1,2-diacyl-sn-glycero-3-phospho],3'-[1-acyl-sn-glycero-3-phospho]-glycerol <=> a 1-acyl-sn-glycero-3-phosphocholine + a cardiolipin (rxn50231)
- Cholesterol + a 1,2-diacyl-sn-glycero-3-phosphocholine <=> Cholesterol ester + a 1-acyl-sn-glycero-3-phosphocholine (rxn50264)
- a 1,2-diacyl-sn-glycero-3-phosphocholine + 3-acyl-sn-glycerol <=> a 1-acyl-sn-glycero-3-phosphocholine + 1,3-diacyl-sn-glycerol (rxn51034)
- 1-Acyl-sn-glycerols + a 1,2-diacyl-sn-glycero-3-phosphocholine <=> a 1-acyl-sn-glycero-3-phosphocholine + 1,3-diacyl-sn-glycerol (rxn51079)
- a 2-acylglycerol + a 1,2-diacyl-sn-glycero-3-phosphocholine <=> a 1-acyl-sn-glycero-3-phosphocholine + a 2,3-diacyl-sn-glycerol (rxn51082)
- H2O + 1-Acyl-2-linoleoyl-sn-glycero-3-phosphocholine <=> H+ + Linoleate + a 1-acyl-sn-glycero-3-phosphocholine (rxn51220)
- H2O + 1-acyl-2-(5Z,8Z,11Z,14Z-eicosatetraenoyl)-sn-glycero-3-phosphocholine <=> H+ + Arachidonate + a 1-acyl-sn-glycero-3-phosphocholine (rxn51222)
- Na+ [inside] + a 1-acyl-sn-glycero-3-phosphocholine [inside] <=> Na+ [outside] + a 1-acyl-sn-glycero-3-phosphocholine [outside] (rxn51904)
- Glycerol + a 1,2-diacyl-sn-glycero-3-phosphocholine <=> Glyceride + a 1-acyl-sn-glycero-3-phosphocholine (rxn51914)
- an N-acylsphing-4-enine + a 1,2-diacyl-sn-glycero-3-phosphocholine <=> a 1-acyl-sn-glycero-3-phosphocholine + a 1-O-acyl-N-acylsphing-4-enine (rxn51921)
- N-(acetyl)-sphing-4-enine + a 1,2-diacyl-sn-glycero-3-phosphocholine <=> a 1-acyl-sn-glycero-3-phosphocholine + 1-O-acyl-N-(acetyl)-sphing-4-enine (rxn51930)
- a 1,2-diacyl-sn-glycero-3-phosphocholine + a 1,2-diacyl-sn-glycero-3-phosphoethanolamine <=> H+ + a 1-acyl-sn-glycero-3-phosphocholine + N-acyl-1,2-diacyl-sn-glycero-3-phosphoethanolamine (rxn52036)
- Glycerophosphocholine + an acyl-CoA <=> CoA + a 1-acyl-sn-glycero-3-phosphocholine (rxn54477)
Consumed in:
- a 1-acyl-sn-glycero-3-phosphocholine + an acyl-CoA <=> CoA + a 1,2-diacyl-sn-glycero-3-phosphocholine (rxn48796)
- H2O + a 1-acyl-sn-glycero-3-phosphocholine <=> Carboxylic acid + Glycerophosphocholine (rxn48959)
- a 1-acyl-sn-glycero-3-phosphocholine <=> a 2-acyl-sn-glycero-3-phosphocholine (rxn49618)
- 2 a 1-acyl-sn-glycero-3-phosphocholine <=> Glycerophosphocholine + a 1,2-diacyl-sn-glycero-3-phosphocholine (rxn50127)
- Oleoyl-CoA + a 1-acyl-sn-glycero-3-phosphocholine <=> CoA + 1-ACYL-2-OLEOYL-SN-GLYCERO-3-PHOSPHOCHOL (rxn50179)
- Arachidonyl-CoA + a 1-acyl-sn-glycero-3-phosphocholine <=> CoA + 1-acyl-2-(5Z,8Z,11Z,14Z-eicosatetraenoyl)-sn-glycero-3-phosphocholine (rxn50675)
- Linoleoyl-CoA + a 1-acyl-sn-glycero-3-phosphocholine <=> CoA + 1-Acyl-2-linoleoyl-sn-glycero-3-phosphocholine (rxn50676)
- 16:1-delta9-CoA + a 1-acyl-sn-glycero-3-phosphocholine <=> CoA + 1-acyl-2-(9Z)-hexadecenoyl-sn-glycero-3-phosphocholine (rxn50711)
- Palmitoyl-CoA + a 1-acyl-sn-glycero-3-phosphocholine <=> CoA + 1-acyl-2-hexadecanoyl-sn-glycero-3-phosphocholine (rxn50727)
- H2O + a 1-acyl-sn-glycero-3-phosphocholine <=> H+ + Choline + 1-Acyl-sn-glycerol 3-phosphate (rxn50921)
- 1-Acylglycerophosphoinositol + a 1-acyl-sn-glycero-3-phosphocholine <=> Glycerophosphocholine + L-1-phosphatidyl-inositols (rxn51953)
- a 1-acyl-sn-glycero-3-phosphocholine + a 1-acyl-sn-glycero-3-phosphoethanolamine <=> Glycerophosphocholine + a 1,2-diacyl-sn-glycero-3-phosphoethanolamine (rxn51967)
- H2O + a 1-acyl-sn-glycero-3-phosphocholine <=> H+ + Phosphocholine + 1-Acyl-sn-glycerols (rxn51970)
- a 1-acyl-sn-glycero-3-phosphocholine <=> Choline + a 1-acyl-sn-glycero-2,3-cyclic phosphate (rxn54914)
- a 1-acyl-sn-glycero-3-phosphocholine + a 1,2-diacyl-sn-glycero-3-phosphoethanolamine <=> a 1,2-diacyl-sn-glycero-3-phosphocholine + a 1-acyl-sn-glycero-3-phosphoethanolamine (rxn56371)
- a 1-acyl-sn-glycero-3-phosphocholine + a 1,2-diacyl-sn-glycero-3-phosphate <=> 1-Acyl-sn-glycerol 3-phosphate + a 1,2-diacyl-sn-glycero-3-phosphocholine (rxn56372)
- Phosphatidylglycerol + a 1-acyl-sn-glycero-3-phosphocholine <=> a 1,2-diacyl-sn-glycero-3-phosphocholine + 1-acyl-sn-glycero-3-phospho-(1'-sn-glycerol) (rxn56373)